Candidate Homo sapiens genes, from OCR of the figure and alias matching: VEGFA, MTOR, PEG3, SRC, TLR4, CD44

Caption: Proteoglycan-mediated regulation of autophagy and angiogenesis in the tumor vascular microenvironment(A) Decorin exhibits dual regulatory functions through VEGFR2 binding: it promotes autophagy via AMPK activation and mTOR inhibition, while simultaneously exerting anti-angiogenic effects through disruption of multiple growth factor signaling pathways.(B) Endorepellin, the C-terminal fragment of perlecan, triggers autophagy through VEGFR2-mediated signaling, leading to AMPK activation and mTOR inhibition, while inhibiting angiogenesis.(C) Full-length perlecan acts as an anti-autophagic molecule by activating mTOR and promotes angiogenesis by facilitating VEGFA-VEGFR2 binding.(D) Endostatin induces autophagy through α5β1-integrin interaction while inhibiting angiogenesis by preventing VEGFA-VEGFR2 binding. This dual action involves modulation of downstream signaling pathways including ERK, FAK, and p38/MAPK.(E) Biglycan induces autophagy through TLR4 and CD44-mediated signaling in macrophages, antagonizes endostatin’s effects, and promotes angiogenesis by enhancing VEGFA-VEGFR2 signaling
Paper: Targeting autophagy in dysfunctional tumor vasculature. Qian Lin, et al. iScience. 2025 Dec 19;28(12). PMC12718167, F3
Pathway figure: Targeting autophagy in dysfunctional tumor vasculature
